SynGO synapse annotation of Ppp1r9b
Organism: Rattus norvegicus
Type: Gene Ontology causal activity model
Rationale: Figure 3: "RU144 (Fig. 3) and RU145 (not shown) were used to examine the distribution of the protein in rat brain by immunohistochemistry. The two antibodies gave identical staining patterns. At the light microscopic level, immunoreactivity appeared as very numerous small puncta, 0.5-1 μm in diameter (Fig. 3C). These immunoreactive puncta were abundant in the neuropil of virtually all brain regions examined. In the areas examined by electron microscopy (hippocampus and caudatoputamen), these puncta were resolved as dendritic spines (Fig. D and E). Immunoreactivity was intense in the spine neck and especially in the spine head, and disappeared abruptly at the junction between the spine neck and dendritic shaft (Fig. 3E). Within dendritic spines, immunoreaction product adhered to the cytoplasmic surface of the plasmalemma, the spine apparatus, and the postsynaptic density. Light microscopy showed that the intensity of dendritic spine immunoreactivity varied from region to region. The strongest immunoreactivity was present in the hippocampal formation and moderate levels were seen in caudatoputamen and dorsal thalamus (Fig. 3A)." "Immunoreactivity is not present in axon terminals (AT) or in the dendritic shaft (Den).". Experimental description: results: "Neuronal Distribution of the PP1 Binding Protein. RU144 (Fig. (Fig.3)3) and RU145 (not shown) were used to examine the distribution of the protein in rat brain by immunohistochemistry." "Antibody Production and Purification. The synthetic peptide DNGRAPDMAPEEVDESKKEDFSEAC (residues 367-390) was provided by Janet Crawford (W. M. Keck Foundation, Yale University). For immunization of rabbits, 5 mg of peptide was conjugated to 33 mg thyroglobulin (Sigma) using glutaraldehyde. Crude sera were affinity purified against the immunization peptide coupled to SulfoLink (Pierce)."

Annotated activities:
1. activity of Ppp1r9b [electron microscopy, immunodetection assay: PMID 9275233]
   occurs in: spine apparatus (part of glutamatergic synapse (part of hypothalamus)) [PMID 9275233]
2. activity of Ppp1r9b [electron microscopy, immunodetection assay: PMID 9275233]
   occurs in: spine apparatus (part of glutamatergic synapse (part of hippocampal formation)) [PMID 9275233]

Gene products: Ppp1r9b